Pathway: L-methionine biosynthesis via salvage pathway
Organism: Mannheimia succiniciproducens (strain KCTC 0769BP / MBEL55E)

Class: Amino-acid biosynthesis

Sub-pathway: S-methyl-5-thio-alpha-D-ribose 1-phosphate from S-methyl-5'-thioadenosine (hydrolase route)
Step 1 of 2: 5'-methylthioadenosine/S-adenosylhomocysteine nucleosidase, gene mtnN (MS1537), UniProt Q65SB6, EC 3.2.2.9
  S-adenosyl-L-homocysteine + H2O = S-(5-deoxy-D-ribos-5-yl)-L-homocysteine + adenine [RHEA:17805]
  S-methyl-5'-thioadenosine + H2O = 5-(methylsulfanyl)-D-ribose + adenine [RHEA:13617]
  5'-deoxyadenosine + H2O => 5-deoxy-D-ribose + adenine [RHEA:29859]
  Evidence for the pathway: by sequence model
